GVQW3 (Homo sapiens): relations recorded in Comparative Toxicogenomics Database

GVQW3 is affected by N(alpha)-methyl-L-tryptophan [PMID 31054353].